# furosemide
Type: synthetic organic, approved drug

Targets:
Basolateral Na-K-Cl symporter [SLC12A2] (inhibitor, inhibition, non-selective; pIC50 5.1; human; PMID 11882915)
GABAA receptor α6 subunit [GABRA6] (allosteric modulator, antagonist, selective; human; PMID 30275042)
GPR35 [GPR35] (agonist; pEC50 5.2-5.6; human; PMID 22236570)
Kidney-specific Na-K-Cl symporter [SLC12A1] (inhibitor, inhibition, non-selective; pIC50 5.2; human; PMID 11882915)